Reaction: 3-Hydroxy-4-hydroxymethyl-2-methylpyridine-5-carboxylate <-> H2O + 5-Pyridoxolactone (SABIO-RK)